# The Resistance to Homoserine/Threonine (RhtB) Family (TC 2.A.76)

Transporter Classification Database family. Class 2: Electrochemical Potential-driven Transporters; subclass 2.A: Porters (uniporters, symporters, antiporters). Superfamily: LysE Superfamily. 19 transport systems.

2.A.76.1.1  Homoserine/homoserine lactone/β-hydroxynorvaline efflux permease (probable substrate:H+ antiporter), RhtB (YigK). Expression is under the control of the leucine-responsive protein, Lrp, and amino acids in the medium (Kutukova et al. 2005).
  Example: RhtB of E. coli (P0AG34) [Bacteria]
  Substrates: homoserine, homoserine lactone
  Protein: rhtB (P0AG34) - Homoserine/homoserine lactone efflux protein - Escherichia coli (strain K12) - 6 TMS - Cell membrane / Multi-pass membrane protein
  PMIDs: 1379743, 9278503, 16397293, 16738553, 10386596
  Pfam: PF01810

2.A.76.1.2  Threonine efflux permease (probable threonine:H+ antiporter), RhtC (YigJ). Expression is under the control of the leucine-responsive protein, Lrp, and amino acids in the medium (Kutukova et al. 2005).
  Example: RhtC (YigJ) of E. coli (P0AG38) [Bacteria]
  Substrates: hydron, L-threonine
  Protein: rhtC (P0AG38) - Threonine efflux protein - Escherichia coli (strain K12) - 6 TMS - Cell inner membrane / Multi-pass membrane protein
  PMIDs: 1379743, 9278503, 16397293, 16738553, 3027506, 10386596, 15919996
  Pfam: PF01810

2.A.76.1.3  Probable amino acid exporter, YahN or YhaM, of 233 aas and 6 TMSs. Expression is under the control of the leucine-responsive protein, Lrp, and amino acids in the medium (Kutukova et al. 2005). The yahOM operon is induced by cysteine where the cysteine sensor is the DecR/YbaO protein, and this operon is involved in L-cysteine detoxification (Shimada et al. 2016).
  Example: YahN of E. coli (P75693) [Bacteria]
  Substrates: alpha-amino acid
  Protein: yahN (P75693) - Uncharacterized membrane protein YahN - Escherichia coli (strain K12) - 6 TMS - Cell membrane / Multi-pass membrane protein
  PMIDs: 9278503, 16738553
  Pfam: PF01810

2.A.76.1.4  O-aetylserine/cysteine/azaserine exporter, EamB or YfiK (Franke et al., 2003).
  Example: EamB or YfiK of E. coli [Bacteria]
  Substrates: azaserine, cysteine
  Protein: eamB (P38101) - Cysteine/O-acetylserine efflux protein - Escherichia coli (strain K12) - 6 TMS - Cell inner membrane / Multi-pass membrane protein
  PMIDs: 9205837, 9278503, 16738553, 12562784, 15919996
  Pfam: PF01810

2.A.76.1.5  The leucine exporter (LeuE; YeaS) (binds and probably transports L-methionine, L-histidine, L-α-amino-n-butyrate, norleucine, azaleucine, S(2-aminoethyl)-L-cysteine, 3,4-dehydro-DL-proline, L-alanine, and both D- and L-valine) (Kutukova et al., 2005; Hori et al., 2011). Expression is under the control of the leucine-responsive protein, Lrp, and amino acids in the medium (Kutukova et al. 2005).
  Example: LeuE of E. coli (P76249) [Bacteria]
  Substrates: L-norleucine, D-valine, L-methionine, L-valine, L-histidine, leucine
  Protein: leuE (P76249) - Leucine efflux protein - Escherichia coli (strain K12) - 6 TMS - Cell membrane / Multi-pass membrane protein
  PMIDs: 9097040, 9278503, 16738553, 16098526
  Pfam: PF01810

2.A.76.1.6  The RhtB family member, RSP_2720
  Example: RSP_2070 of Rhodobacter sphaeroides (Q3J2V9) [Bacteria]
  Substrates: alpha-amino acid
  Protein: DQL45_RS06805 (Q3J2V9) - Putative LysE/RhtB family amino acid efflux pump - Rhodobacter sphaeroides (strain ATCC 17023 / 2.4.1 / NCIB 8253 / DSM 158) - 6 TMS - Membrane / Multi-pass membrane protein
  Pfam: PF01810

2.A.76.1.7  Putative amino acid exporter of 208 aas; RhtB family member; similar to 2.A.76.1.5.
  Example: RhtB family member of Bacillus subtilis [Firmicutes]
  Substrates: alpha-amino acid
  Protein: G4NW86 - Transporter, LysE family - Bacillus subtilis subsp. spizizenii (strain TU-B-10) - 6 TMS

2.A.76.1.8  Putative amino acid efflux porter of 210 aas, YrhP. Most similar to 2.A.76.1.5 of the characterized proteins in TCDB.
  Example: YrhP of Bacillus subtilis [Firmicutes]
  Substrates: alpha-amino acid
  Protein: G4NXW2 - YrhP - Bacillus subtilis subsp. spizizenii (strain TU-B-10) - 6 TMS

2.A.76.1.9  Exporter for L-homoserine, L-serine, and L-homoserine lactone as well as the quorum-sensing pimaricin-inducer PI-factor (2,3-diamino-2,3-bis(hydroxymethyl)-1,4-butanediol), PimT (Vicente et al. 2009).
  Example: PimT of Streptomyces natalensis [Actinobacteria]
  Substrates: L-homoserine, L-serine
  Protein: C6GYU4 - PimT protein - Streptomyces natalensis - 6 TMS

2.A.76.1.10  RhtB family porter of 210 aas and 6 TMSs. Based on homology, may export serine, threonine, homoserine and/or homoserine lactones. Possibly regulated by a LysR transcription factor. The gene maps adjacent to a probable heterodimeric DMT superfamily transporter (2.A.7.21.5).
  Example: RhtB family homologue of Klebsiella oxytoca [Proteobacteria]
  Substrates: homoserine, L-threonine, serine, homoserine lactone
  Protein: G8WDN4 - Lysine exporter (LYSE/YGGA) - Klebsiella oxytoca (strain ATCC 8724 / DSM 4798 / JCM 20051 / NBRC 3318 / NRRL B-199 / KCTC 1686) - 6 TMS

2.A.76.1.11  Amino acid exporter of 210 aas and 6 TMSs, MrsC. Encoded by the mrsC gene in an operon for the biosynthesis of the toxic amino acid analogue, 3-methyarginine, the likely substrate (Braun et al. 2010). The epiphytic Pseudomonas syringae strain which produces and excretes 3-methyarginine does so to compete with pathogenic strains of P. syringae for which 3-methyarginine is toxic.
  Example: MrsC of Pseudomonas syringae [Proteobacteria]
  Substrates: alpha-amino acid
  Protein: D5FKJ1 - Amino acid exporter protein - Pseudomonas syringae pv. syringae - 6 TMS

2.A.76.1.12  Uncharacterized amino acid transporter of 207 aas and 6 TMSs.
  Example: UP of Candidatus Wolfebacteria bacterium
  Protein: AKM77924 - AKM77924.1 lysine exporter protein LysE/YggA - Candidatus Wolfebacteria bacterium GW2011_GWB1_47_1 - 6 TMS

2.A.76.1.13  LysE superfamily member of 220 aas and 6 TMSs in a 3 + 3 arrangement
  Example: LysE member of Lokiarchaeum sp. GC14_75 (from a marine sediment metagenome)
  Protein: KKK40645 - KKK40645.1 LysE type translocator - Lokiarchaeum sp. GC14_75 - 6 TMS

2.A.76.1.14  
  Protein: AKU10130.1

2.A.76.1.15  
  Protein: WP_250582437.1

2.A.76.2.1  Potential coronamic acid exporter of 236 aas and 5 TMSs. Coronamic acid (CMA), an ethylcyclopropyl amino acid derived from isoleucine, functions as an intermediate in the biosynthesis of coronatine, a chlorosis-inducing phytotoxin produced by Pseudomonas syringae pv. glycinea PG4180. The DNA required for CMA biosynthesisincludes three distinct open reading frames (ORFs) which share a common orientation for transcription. Two ORFs in the operon include CmaT, a thioesterase and CmaU, a potential exporter (Ullrich and Bender 1994).
  Example: CmaU of Pseudomonas syringae [Proteobacteria]
  Substrates: (+)-(1S,2S)-norcoronamic acid
  Protein: Q8GMZ9 - CmaU - Pseudomonas syringae pv. maculicola - 5 TMS

2.A.76.2.2  CmaU of 203 aas and 5 or 6 TMSs. This protein resembles 2.A.76.2.1; one or the other may be an incomplete or inaccurate sequence.
  Example: CmaU of Pseudomonas syringae [Proteobacteria]
  Substrates: (+)-(1S,2S)-norcoronamic acid
  Protein: Q6TNA0 - CmaU - Pseudomonas syringae pv. glycinea - 5 TMS

2.A.76.2.3  CmaU homologue of 203 aas and 6 TMSs.
  Example: CmaU of Achromobacter xylosoxidans [Protobacteria]
  Substrates: (+)-(1S,2S)-norcoronamic acid
  Protein: V9RYY0 - CmaU - Achromobacter xylosoxidans NBRC 15126 = ATCC 27061 - 6 TMS

2.A.76.3.1  Uncharacterized probable amino acid exporter of 230 aas and 6 TMSs.
  Example: UP of Croceibacter atlanticus
  Protein: A3U6A7 - Uncharacterized protein - Croceibacter atlanticus (strain ATCC BAA-628 / HTCC2559 / KCTC 12090) - 6 TMS